STK24 (serine/threonine kinase 24)
Signalling relations curated in SPIKE. Organism: Homo sapiens.

- Upstream: ATM regulates (effect not stated) STK24 by phosphorylation [Matsuoka 2007, PMID 17525332]
- Interacts with: APOD (Y2H) [PMID 17145710, 17353931]; JPH3 (Y2H) [PMID 17145710, 17353931]; PPP2CB (Y2H) [PMID 17145710, 17353931]; HNRNPH3 (Y2H) [PMID 17145710, 17353931]; STRN (Y2H) [PMID 17145710, 17353931]; EWSR1 (Y2H) [PMID 17145710]; DSP (Y2H) [PMID 17145710, 17353931]; PRSS2 (Y2H) [PMID 17145710]; STRN3 (Y2H) [PMID 17145710, 17353931]; STK25 (Y2H) [PMID 17145710, 17353931]; STRIP1 (IP) [PMID 17353931]; AHSA1 (Y2H) [PMID 17145710]; SYNCRIP (Y2H) [PMID 17145710, 17353931]; TRAF3IP3 (IP) [PMID 18782753]; MATR3 (Y2H) [PMID 17145710]; PPP2R1A (Y2H) [PMID 17145710, 17353931]; MCC (Y2H) [PMID 17145710, 17353931]; SLMAP (IP) [PMID 17353931]; DDX5 (Y2H) [PMID 17145710, 17353931]; MOB4 (Y2H) [PMID 17145710, 17353931]; ZBTB24 (IP) [PMID 17353931]; PDCD10 (IP) [PMID 16189514, 17353931]; PDCD6IP (Y2H) [PMID 17145710, 17353931]; G3BP2 (IP) [PMID 17353931]; STRN4 (IP) [PMID 17353931]